PKLR (Homo sapiens): relations recorded in PathBank
These relations were computed from reaction records, so a cited paper may support only one of the underlying steps.

PKLR catalyses a step that follows the step catalysed by ACSL1 [PMID 1735445, 1988962, 2355017, 6361812, 7892212, 9784915 and 1 more]; AK1 [PMID 3126495]; CTH; GPT [PMID 1296212, 1968061, 3003500, 3511062, 4762917, 4797019 and 6 more]; GPT2 [PMID 1296212, 1968061, 3003500, 3511062, 4762917, 4797019 and 6 more]; GUK1 [PMID 3126495, 8663313]; ITPK1; MPST [PMID 1296212, 3003500, 4762917, 4797019, 4822504, 4828222 and 4 more]; NANS; NME6 [PMID 3126495, 8967971, 10585400]; NMNAT2; NPL; PIK3CA; PRPS1L1; SDS; SLC27A2 [PMID 1735445, 1988962, 2355017, 6361812, 7892212, 9784915 and 1 more].
PKLR catalyses a step that precedes the step catalysed by ADCY2 [PMID 1677768, 1896471, 2001286, 2040271, 2114169, 3104109 and 27 more]; GCLC [PMID 1968061, 3511062]; GCLM [PMID 1968061, 3511062]; GNAS [PMID 1677768, 1896471, 2001286, 2040271, 2114169, 3104109 and 27 more]; GPT [PMID 1296212, 1896471, 1931970, 1968061, 2040271, 3003500 and 16 more]; GPT2 [PMID 1296212, 1968061, 3003500, 3126495, 3511062, 4762917 and 7 more]; GUK1; MARS1; MAT2A; MAT2B; NADK [PMID 1896471, 2040271, 3126495, 11594753, 11960989, 15982340 and 3 more]; NADSYN1; NANS [PMID 8967971, 10585400, 10749855]; NME6 [PMID 3126495, 8967971, 10585400]; NT5C; PRPS1L1; SDS.